MNXR122414: reaction in the MetaNetX namespace

Reaction: a [lipoyl-carrier protein]-L-lysine + (R)-lipoyl-5'-AMP = 2 H(+) + AMP + a [lipoyl-carrier protein]-N6-[(R)-lipoyl]-L-lysine
Mass and charge balanced.

The same reaction in each source database:
- MetaCyc RXN-8655: [(R)-lipoyl]adenylate + a [lipoyl-carrier protein]-L-lysine => a [lipoyl-carrier protein]-N6-[(R)-lipoyl]-L-lysine + AMP + 2 H+
